Synthesis: reactions of human microbiome metabolites

Source: MiMeDB, the Microbial Metabolites Database

Reactions (main precursor => main product)
PG(15:0cyclo/18:1(9Z)) => Glycerol; enzyme: Cardiolipin synthase A; found in 1 microbe, among them Escherichia coli; source PathBank
Glycerol 3-phosphate => Cytidine monophosphate; enzyme: CDP-diacylglycerol--glycerol-3-phosphate 3-phosphatidyltransferase; found in 1 microbe, among them Escherichia coli; source PathBank
PG(15:0cyclo/19:0cycv8c) => Ethanolamine; enzyme: Cardiolipin synthase C; found in 1 microbe, among them Escherichia coli; source PathBank
PG(15:0cyclo/19:0cycv8c) => Glycerol; enzyme: Cardiolipin synthase A; found in 1 microbe, among them Escherichia coli; source PathBank
PG(19:0cycv8c/14:0) => Ethanolamine; enzyme: Cardiolipin synthase C; found in 1 microbe, among them Escherichia coli; source PathBank
PG(19:0cycv8c/14:0) => Glycerol; enzyme: Cardiolipin synthase A; found in 1 microbe, among them Escherichia coli; source PathBank
Glycerol 3-phosphate => Cytidine monophosphate; enzyme: CDP-diacylglycerol--glycerol-3-phosphate 3-phosphatidyltransferase; found in 1 microbe; source PathBank
PG(19:0cycv8c/15:0cyclo) => Ethanolamine; enzyme: Cardiolipin synthase C; found in 1 microbe, among them Escherichia coli; source PathBank
PG(19:0cycv8c/15:0cyclo) => Glycerol; enzyme: Cardiolipin synthase A; found in 1 microbe, among them Escherichia coli; source PathBank
PE(16:0/17:0cycw7c) => Ethanolamine; enzyme: Cardiolipin synthase C; found in 1 microbe, among them Escherichia coli; source PathBank
PG(16:0/17:0cycw7c) => Glycerol; enzyme: Cardiolipin synthase A; found in 1 microbe, among them Escherichia coli; source PathBank
PG(19:0cycv8c/16:1(9Z)) => Ethanolamine; enzyme: Cardiolipin synthase C; found in 1 microbe, among them Escherichia coli; source PathBank
PG(19:0cycv8c/16:1(9Z)) => Glycerol; enzyme: Cardiolipin synthase A; found in 1 microbe, among them Escherichia coli; source PathBank
PG(19:0cycv8c/17:0cycw7c) => Ethanolamine; enzyme: Cardiolipin synthase C; found in 1 microbe, among them Escherichia coli; source PathBank
PG(19:0cycv8c/17:0cycw7c) => Glycerol; enzyme: Cardiolipin synthase A; found in 1 microbe, among them Escherichia coli; source PathBank
PE(16:1(9Z)/15:0cycw5) => Ethanolamine; enzyme: Cardiolipin synthase C; found in 1 microbe, among them Escherichia coli; source PathBank
PG(16:1(9Z)/15:0cycw5) => Glycerol; enzyme: Cardiolipin synthase A; found in 1 microbe, among them Escherichia coli; source PathBank
PG(17:0cycw7c/18:1(9Z)) => Ethanolamine; enzyme: Cardiolipin synthase C; found in 1 microbe, among them Escherichia coli; source PathBank
PG(17:0cycw7c/18:1(9Z)) => Glycerol; enzyme: Cardiolipin synthase A; found in 1 microbe, among them Escherichia coli; source PathBank
PG(17:0cycw7c/19:0cycv8c) => Ethanolamine; enzyme: Cardiolipin synthase C; found in 1 microbe, among them Escherichia coli; source PathBank
PG(17:0cycw7c/19:0cycv8c) => Glycerol; enzyme: Cardiolipin synthase A; found in 1 microbe, among them Escherichia coli; source PathBank
PE(18:1(9Z)/15:0cyclo) => Ethanolamine; enzyme: Cardiolipin synthase C; found in 1 microbe, among them Escherichia coli; source PathBank
PG(16:1(9Z)/17:0cycw7c) => Ethanolamine; enzyme: Cardiolipin synthase C; found in 1 microbe, among them Escherichia coli; source PathBank
PG(16:1(9Z)/17:0cycw7c) => Glycerol; enzyme: Cardiolipin synthase A; found in 1 microbe, among them Escherichia coli; source PathBank
PG(16:1(9Z)/19:0cycv8c) => Ethanolamine; enzyme: Cardiolipin synthase C; found in 1 microbe, among them Escherichia coli; source PathBank
PG(18:1(9Z)/17:0cycw7c) => Ethanolamine; enzyme: Cardiolipin synthase C; found in 1 microbe, among them Escherichia coli; source PathBank
PG(18:1(9Z)/17:0cycw7c) => Glycerol; enzyme: Cardiolipin synthase A; found in 1 microbe, among them Escherichia coli; source PathBank
PG(17:0cycw7c/15:0cyclo) => Ethanolamine; enzyme: Cardiolipin synthase C; found in 1 microbe, among them Escherichia coli; source PathBank
PG(17:0cycw7c/15:0cyclo) => Glycerol; enzyme: Cardiolipin synthase A; found in 1 microbe, among them Escherichia coli; source PathBank
PG(17:0cycw7c/16:0) => Ethanolamine; enzyme: Cardiolipin synthase C; found in 1 microbe, among them Escherichia coli; source PathBank
PG(17:0cycw7c/16:0) => Glycerol; enzyme: Cardiolipin synthase A; found in 1 microbe, among them Escherichia coli; source PathBank
PG(17:0cycw7c/16:1(9Z)) => Ethanolamine; enzyme: Cardiolipin synthase C; found in 1 microbe, among them Escherichia coli; source PathBank
PG(17:0cycw7c/16:1(9Z)) => Glycerol; enzyme: Cardiolipin synthase A; found in 1 microbe, among them Escherichia coli; source PathBank
PE(17:0cycw7c/17:0cycw7c) => Ethanolamine; enzyme: Cardiolipin synthase C; found in 1 microbe, among them Escherichia coli; source PathBank
PG(17:0cycw7c/17:0cycw7c) => Glycerol; enzyme: Cardiolipin synthase A; found in 1 microbe, among them Escherichia coli; source PathBank
PE(10:0/10:0) => Ethanolamine; enzyme: Cardiolipin synthase C; found in 1 microbe, among them Escherichia coli; source PathBank
PG(10:0/10:0) => Glycerol; enzyme: Cardiolipin synthase A; found in 1 microbe, among them Escherichia coli; source PathBank
PE(16:0/12:0(3-OH)) => Ethanolamine; enzyme: Cardiolipin synthase C; found in 1 microbe, among them Escherichia coli; source PathBank
PG(12:0(3-OH)/16:0) => Glycerol; enzyme: Cardiolipin synthase A; found in 1 microbe, among them Escherichia coli; source PathBank
PE(16:0/15:0) => Ethanolamine; enzyme: Cardiolipin synthase C; found in 1 microbe, among them Escherichia coli; source PathBank
PG(15:0/16:0) => Glycerol; enzyme: Cardiolipin synthase A; found in 1 microbe, among them Escherichia coli; source PathBank
PE(10:0/12:0) => Ethanolamine; enzyme: Cardiolipin synthase C; found in 1 microbe, among them Escherichia coli; source PathBank
PG(10:0/12:0) => Glycerol; enzyme: Cardiolipin synthase A; found in 1 microbe, among them Escherichia coli; source PathBank
PE(10:0/14:0) => Ethanolamine; enzyme: Cardiolipin synthase C; found in 1 microbe, among them Escherichia coli; source PathBank
PG(10:0/14:0) => Glycerol; enzyme: Cardiolipin synthase A; found in 1 microbe, among them Escherichia coli; source PathBank
PG(18:0/16:0) => Ethanolamine; enzyme: Cardiolipin synthase C; found in 1 microbe, among them Escherichia coli; source PathBank
PG(18:0/16:0) => Glycerol; enzyme: Cardiolipin synthase A; found in 1 microbe, among them Escherichia coli; source PathBank
PE(10:0/15:0) => Ethanolamine; enzyme: Cardiolipin synthase C; found in 1 microbe; source PathBank
PG(10:0/15:0) => Glycerol; enzyme: Cardiolipin synthase A; found in 1 microbe, among them Escherichia coli; source PathBank
PE(10:0/16:0) => Ethanolamine; enzyme: Cardiolipin synthase C; found in 1 microbe, among them Escherichia coli; source PathBank
PG(10:0/16:0) => Glycerol; enzyme: Cardiolipin synthase A; found in 1 microbe, among them Escherichia coli; source PathBank
PE(16:0/19:iso) => Ethanolamine; enzyme: Cardiolipin synthase C; found in 1 microbe, among them Escherichia coli; source PathBank
PG(16:0/19:iso) => Glycerol; enzyme: Cardiolipin synthase A; found in 1 microbe, among them Escherichia coli; source PathBank
PE(10:0/16:1(9Z)) => Ethanolamine; enzyme: Cardiolipin synthase C; found in 1 microbe, among them Escherichia coli; source PathBank
PG(10:0/16:1(9Z)) => Glycerol; enzyme: Cardiolipin synthase A; found in 1 microbe, among them Escherichia coli; source PathBank